Organism: Xylella fastidiosa (strain 9a5c)

Sub-pathway: (S)-dihydroorotate from bicarbonate
Step 1 of 3: Carbamoyl phosphate synthase small chain, gene carA (XF_1106), UniProt Q9PEC2, EC 6.3.5.5
  hydrogencarbonate + L-glutamine + 2 ATP + H2O = carbamoyl phosphate + L-glutamate + 2 ADP + phosphate + 2 H(+) [RHEA:18633]
  L-glutamine + H2O = L-glutamate + NH4(+) [RHEA:15889]
  Evidence for the pathway: by sequence model
Step 1 of 3: Carbamoyl phosphate synthase large chain, gene carB (XF_1107), UniProt Q9PEC1, EC 6.3.4.16, 6.3.5.5
  hydrogencarbonate + L-glutamine + 2 ATP + H2O = carbamoyl phosphate + L-glutamate + 2 ADP + phosphate + 2 H(+) [RHEA:18633]
  hydrogencarbonate + NH4(+) + 2 ATP = carbamoyl phosphate + 2 ADP + phosphate + 2 H(+) [RHEA:18029]
  Cofactors: Mg(2+), Mn(2+)
  Function: Large subunit of the glutamine-dependent carbamoyl phosphate synthetase (CPSase). CPSase catalyzes the formation of carbamoyl phosphate from the ammonia moiety of glutamine, carbonate, and phosphate donated by ATP, constituting the first step of 2 biosynthetic pathways, one leading to arginine and/or urea and the other to pyrimidine nucleotides. The large subunit (synthetase) binds the substrates ammonia (free or transferred from glutamine from the small subunit), hydrogencarbonate and ATP and carries out an ATP-coupled ligase reaction, activating hydrogencarbonate by forming carboxy phosphate which reacts with ammonia to form carbamoyl phosphate.
  Evidence for the pathway: by sequence model
Step 2 of 3: Aspartate carbamoyltransferase catalytic subunit, gene pyrB (XF_2226), UniProt Q9PBB8, EC 2.1.3.2
  carbamoyl phosphate + L-aspartate = N-carbamoyl-L-aspartate + phosphate + H(+) [RHEA:20013]
  Function: Catalyzes the condensation of carbamoyl phosphate and aspartate to form carbamoyl aspartate and inorganic phosphate, the committed step in the de novo pyrimidine nucleotide biosynthesis pathway.
  Evidence for the pathway: by sequence model

Sub-pathway: orotate from (S)-dihydroorotate (quinone route)
Step 1 of 1: Dihydroorotate dehydrogenase (quinone), gene pyrD (XF_2571), UniProt Q9PAE7, EC 1.3.5.2
  (S)-dihydroorotate + a quinone = orotate + a quinol [RHEA:30187]
  Cofactors: FMN
  Location: Cell membrane; Peripheral membrane protein
  Function: Catalyzes the conversion of dihydroorotate to orotate with quinone as electron acceptor.
  Evidence for the pathway: by sequence model

Sub-pathway: UMP from orotate
Step 1 of 2: Orotate phosphoribosyltransferase, gene pyrE (XF_0153), UniProt Q9PGZ3, EC 2.4.2.10
  orotidine 5'-phosphate + diphosphate = orotate + 5-phospho-alpha-D-ribose 1-diphosphate [RHEA:10380]
  Cofactors: Mg(2+)
  Evidence for the pathway: by sequence model
Step 2 of 2: Orotidine 5'-phosphate decarboxylase, gene pyrF (XF_0034), UniProt Q9PHB0, EC 4.1.1.23
  orotidine 5'-phosphate + H(+) = UMP + CO2 [RHEA:11596]
  Evidence for the pathway: by sequence model

Pathway: UMP biosynthesis via de novo pathway (pyrimidine metabolism) in Xylella fastidiosa (strain 9a5c).
